Complex: NOD2-RIPK2 complex
Species: Homo sapiens
Database: CORUM
Functions: positive regulation of innate immune response
Disease: Cigarette smoke extract delayed TNFalpha-induced NOD2 mRNA expression and was associated with abnormal NOD2/RIPK2 interaction, reduced NFkappaB activity and decreased chemokine production. These effects may be involved in the pathogenesis of small-intestinal Crohn's disease.
Drugs: It was shown that MDP interacts with NOD2 to activate signalling pathways important for antibacterial defence (PMID: 17348859). NOD2 senses MDP through its LRR, which triggers NOD2 oligomerization and formation of a NOD2-RIPK2 complex via homotypic CARD–CARD interactions (PMID: 23794710).
Cell line: SW480 cells; HT29 cells; HCT116 cells
Purification: coimmunoprecipitation
Reference: PMID 21931826

Subunits (2):
- NOD2 (nucleotide binding oligomerization domain containing 2): Nucleotide-binding oligomerization domain-containing protein 2
- RIPK2 (receptor interacting serine/threonine kinase 2): Receptor-interacting serine/threonine-protein kinase 2
